# THTPA
Organism: Homo sapiens

Complexes listed under this subunit:
1. THTPA x2 [PDB; PDB:3tvl, PDB:3bhd]